HTS1 (SGD:S000006237)
GO-CAM causal activity model. Organism: Saccharomyces cerevisiae S288C.

Annotated activities:
- HTS1 has aminoacyl-tRNA ligase activity [direct assay: PMID 16741232]
- HTS1 has histidine-tRNA ligase activity; part of tRNA aminoacylation for protein translation [direct assay: PMID 9724720]
- HTS1 has mRNA binding [high throughput direct assay: PMID 23222640]
- HTS1 acts in mitochondrial translation [genetic interaction: PMID 16777356]
Other statements:
- HTS1 (located in cytoplasm) [mutant phenotype: PMID 3521891]
- HTS1 (located in mitochondrion) [high throughput direct assay: PMID 24769239]
- HTS1 (located in mitochondrion) [mutant phenotype: PMID 3521891]